Pathway figure: Heteromeric model of the TGFB receptor signal transduction pathway
Paper: Responsiveness to Transforming Growth Factor-β (TGF-β)-Mediated Growth Inhibition Is a Function of Membrane-Bound TGF-β Type II Receptor in Human Breast Cancer Cells. Melanie A. Lynch, et al. Gene Expr. 2001;9(4-5):157-171. PMC5964939, Figure 1
Text mining of the figure suggests these Homo sapiens genes: GNAO1, GNAT1, GNAZ, SMAD2, GNAT2, GNAI1, SMAD4, GNAI3, GNAT3, GNAI2

Caption: Heteromeric model of the TGF-β receptor signal transduction pathway. The TGF-β receptor complex is composed of two essential independent and interacting subunits, TβR-I and TβR-II, and an associated TβR-III. TβR-I and TβR-II are membrane-bound serine/threonine kinases, with an extracellular cysteine-rich ligand binding domain, a hydrophobic transmembrane domain, and an intracellular kinase domain. Ligand binding to TβR-II results in the recruitment and phosphorylation of TβR-I and the formation of the heteromeric signaling complex. Intracellular signaling is mediated by the SMAD family of proteins. Formation of the activated TGF-β receptor complex initiates the recruitment and phosphorylation of the cytoplasmic signaling proteins SMAD2 or SMAD3, formation of the SMAD2/SMAD4, or SMAD3/ SMAD4 heterodimer and the subsequent translocation of the SMAD heterodimer to the cell nucleus. Within the cell nucleus, formation of the SMAD2/SMAD4/FAST-1 transcription factor complex induces transcription of key genes involved in TGF-β-mediated G1 cell cycle arrest.
